Lcn4
Organism: Mus musculus
Protein name: Vomeronasal secretory protein 2

Receptors in cell-cell communication lists:
Lmbr1l (Protein LMBR1L): listed by ConnectomeDB2025; inferred from the human pair; PMID 11287427